Caption: Summary figure. The figure outlines the major mechanisms by which protozoa and helminths modulate host immunity through adrenergic pathways. Protozoa primarily affect adrenergic signaling by altering receptor expression (T. cruzi), inducing the production of AR-specific autoantibodies (T. cruzi), manipulating neurotransmitter levels (T. cruzi, T. gondii, Plasmodium spp.), and exploiting AR-dependent entry or survival pathways (Plasmodium spp.). Helminths predominantly drive strong and general regulatory immunity, which includes suppressing immune activation via ES products. Locally helminths modulate ILC2 function through β2-AR signaling (N. brasiliensis – gut), alter catecholamine/neurotransmitter levels (T. spiralis, Taenia spp., Schistosoma spp.), and in case of Schistosoma spp. induce AR-targeting autoantibodies. Shared mechanisms utilized by both protozoa and helminths include disruption of adrenergic signaling, skewing toward suppressive immunity, neurotransmitter dysregulation, and the emergence of functional autoantibodies. ARs, adrenoreceptors; Treg, regulatory T cell; ES, excretory-secretory products; SA, surface antigens; DC, dendritic cell; NA, noradrenaline; AutoAb, autoantibody; ILC2, innate lymphoid cell-2. [Created using Canva Pro (licensed version) based on literature discussed in this work]
Paper: Adrenergic signaling during parasitic infections. Patrycja Gardias, et al. Front Immunol. 2026 Jan 26;16(NA). PMC12887858, F1
Pathway figure: Summary figure
